TCERG1 (Homo sapiens): relations recorded in Comparative Toxicogenomics Database
This database curates links between chemicals and genes. Its gene-to-gene pairs are inferred by rule, often only because both genes are linked to the same chemical, so the cited papers may not show a direct effect.

TCERG1 has its state changed by OGA.
TCERG1 is affected by 17beta-estradiol [PMID 31614463]; 4,4'-sulfonyldiphenol [PMID 31945527]; Cuprizon [PMID 34122009]; Selenium [PMID 19244175]; Vitamin E [PMID 19244175]; Yessotoxin [PMID 30679557]; acrolein [PMID 32699268]; aflatoxin B1 [PMID 30157460]; all-trans-retinoic acid [PMID 33167477]; alpha-pinene [PMID 32699268]; aristolochic acid A [PMID 33212167]; cadmium atom [PMID 35301059]; cannabidiol [PMID 34122009]; cisplatin [PMID 27392435, 27594783]; cyclosporin A [PMID 25562108]; diethylstilbestrol [PMID 36621641]; doxorubicin [PMID 29803840]; enzyme inhibitor [PMID 23301498]; haloperidol [PMID 34122009]; hydralazine [PMID 17183730]; isobutanol [PMID 29432896]; ivermectin [PMID 32959892]; methyl methanesulfonate [PMID 23649840]; methylmercury chloride [PMID 28001369]; methylparaben [PMID 31745603].
TCERG1 is affected by ozone [PMID 32699268]; ribonucleotide; sunitinib [PMID 31533062]; torkinib [PMID 30679557]; urethane [PMID 28818685]; valproic acid [PMID 17183730, 23179753, 24383497, 24935251, 25979313, 27188386 and 1 more]; volatile organic compound [PMID 32699268]; vorinostat [PMID 22083351, 27188386].